O1a-O2a:*-C2b:C1b-C1b
KEGG reaction class RC00199 (atom-type changes at the reaction centre, the different atoms and the matched atoms)

Substrate-product pairs
  sn-Glycero-3-phosphoethanolamine / 1-(1-Alkenyl)-sn-glycero-3-phosphoethanolamine
  sn-Glycero-3-phosphocholine / 1-(1-Alkenyl)-sn-glycero-3-phosphocholine

Reactions
  1-(1-Alkenyl)-sn-glycero-3-phosphoethanolamine + H2O <=> Aldehyde + sn-Glycero-3-phosphoethanolamine (R03415)
  1-(1-Alkenyl)-sn-glycero-3-phosphocholine + H2O <=> Aldehyde + sn-Glycero-3-phosphocholine (R02745)

Pathways
  Ether lipid metabolism (rn00565)
  Metabolic pathways (rn01100)

Orthologs
  alkenylglycerophosphocholine hydrolase [EC:3.3.2.2] (K18575)
